Glycogen degradation in Escherichia coli O6:H1 (strain CFT073 / ATCC 700928 / UPEC)

Class: Glycan degradation

Member: Glycogen debranching enzyme, gene glgX (c4218), UniProt Q8FCR8, EC 3.2.1.196
  Hydrolysis of (1->6)-alpha-D-glucosidic linkages to branches with degrees of polymerization of three or four glucose residues in limit dextrin.
  Function: Removes maltotriose and maltotetraose chains that are attached by 1,6-alpha-linkage to the limit dextrin main chain, generating a debranched limit dextrin.
  Evidence for the pathway: by sequence model
